SLC22A8 (solute carrier family 22 (organic anion transporter), member 8)
Signalling relations curated in SPIKE. Organism: Homo sapiens.

Upstream: HNF1B regulates (effect not stated) SLC22A8 by transcription regulation [Kikuchi 2006, PMID 16793932]